Network: NAD+ phosphorylation
KEGG network element N01724, Homo sapiens
Type: Reference

Definition:
NAD+ -- (NADK2,NADK) >> NADP+

Steps:
Step 1: NAD+ is converted or moved to NADP+ by (NADK2,NADK).

Metabolites:
- NAD+ (C00003)
- NADP+ (C00006)

Genes:
- NADK2; NAD kinase 2, mitochondrial (GeneID 133686)
- NADK; NAD kinase (GeneID 65220)

Network maps:
- Lysine degradation (nt06036)

Pathways:
- Nicotinate and nicotinamide metabolism (hsa00760)
